MNXR131019: aldehyde oxidase

Reaction: H(+) (MNXM1) + Reduced 2,6-Dichlorophenolindophenol (MNXM3706) + heptanoate (MNXM7416) = 2,6-dichloroindophenol (MNXM4271) + heptanal (MNXM8711) + H2O (WATER)
Mass and charge balanced.
Compounds:
- H(+) (MNXM1; mnx:PROTON), H, charge 1, SMILES [H+]
- Reduced 2,6-Dichlorophenolindophenol (MNXM3706; chebi:179421), C12H9Cl2NO2, charge 0, SMILES OC1=CC=C(NC2=CC(Cl)=C(O)C(Cl)=C2)C=C1
- heptanoate (MNXM7416; chebi:32362), C7H13O2, charge -1, SMILES CCCCCCC(=O)[O-]
- 2,6-dichloroindophenol (MNXM4271; chebi:945), C12H7Cl2NO2, charge 0, SMILES O=C1C(Cl)=CC(=NC2=CC=C(O)C=C2)C=C1Cl
- heptanal (MNXM8711; chebi:34787), C7H14O, charge 0, SMILES CCCCCCC=O
- H2O (WATER; mnx:WATER), H2O, charge 0, SMILES [H]O[H]
EC numbers: 1.2.3.1 (aldehyde oxidase)

The same reaction in each source database:
- SABIO-RK 12029: H2O + 2,6-Dichloroindophenol + Heptanal = Reduced 2,6-dichlorophenolindophenol + Heptanoate
